Text mining of the figure suggests these Homo sapiens genes: CXCL2, CXCL1, CXCL3, COMP, THBS2, CCR2, CR2, SMS, CCR6, CXCR4, MMP10, MMP12

Caption: Molecular pathways of rheumatoid arthritis-related cartilage destruction as reflected by the in vitro model. Illustration of differentially expressed genes of chondrocytes stimulated with supernatant of synovial fibroblast cell line derived from a patient with rheumatoid arthritis (RASFsn) compared with stimulation with supernatant of synovial fibroblast cell line derived from a normal donor (NDSFsn); induced genes were printed in bold, repressed genes in italics. Genes and text in grey are hypothetical assumptions of the established in vitro model for which further validations are still required. Cartilage destruction in rheumatoid arthritis was characterized by a disturbed homeostasis of chondrocyte function that leads to an enhanced cartilage catabolism involving extracellular matrix degradation via matrix metalloproteinases and suppressed extracellular matrix synthesis, induction of catabolic cytokines/chemokines and proinflammatory inducible enzymes, and activation of NF-κB signaling pathway. Thus, the established tissue model provided profound insights into the molecular processes involved in rheumatoid arthritis-related cartilage destruction regarding chondrocyte gene expression patterns. ADORA2A, adenosine A2A receptor; CMKOR, chemokine orphan receptor; COLL11A1, collagen type XI, α1; COMP, cartilage oligomeric matrix protein; COX, cyclooxygenase; CSPG, chondroitin sulfate proteoglycan; iNOS, inducible nitric oxide synthase; MMP, matrix metalloproteinase; NO, nitric oxide; PGs, prostaglandins; PGES, prostaglandin E synthase; RASF, synovial fibroblast cell line derived from patient with RA; RIPK, receptor-interacting serine/threonine kinase; SMS, spermine synthase; STAT, signal transduction and activators of transcription; THBS, thrombospondin; TLR, toll-like receptor; TXNIP, thioredoxin interacting protein.
Paper: Key regulatory molecules of cartilage destruction in rheumatoid arthritis: an in vitro study. Kristin Andreas, et al. Arthritis Res Ther. 2008;10(1):R9-R9. PMC2374452, F5
Pathway figure: Molecular pathways of rheumatoid arthritis-related cartilage destruction as reflected by the in vitro model
